Cts7 (MGI:MGI:1860262)
GO-CAM causal activity model. Organism: Mus musculus.

Annotated activities:
- Cts7 acts causally upstream of or within trophoblast giant cell differentiation (results in acquisition of features of trophoblast giant cell) [PMID 18776147]
- Cts7 acts causally upstream of or within negative regulation of mitotic cell cycle [PMID 18776147]
- Cts7 acts causally upstream of or within proteolysis [PMID 10885754]
- Cts7 has peptidase activity [PMID 10885754]
Other statements:
- Cts7 (located in Golgi apparatus (part of trophoblast giant cell)) [PMID 18776147]
- Cts7 (located in endosome (part of trophoblast giant cell)) [PMID 18776147]
- Cts7 (located in extracellular region (part of trophoblast giant cell)) [PMID 18776147]
- Cts7 (located in lysosome (part of trophoblast giant cell)) [PMID 18776147]
- Cts7 (located in nucleus (part of trophoblast giant cell)) [PMID 18776147]